Reaction: L-asparaginyl-[ankyrin-repeat domain protein] (MNXM1090758) + 2-oxoglutarate (MNXM1368744) + O2 (MNXM735438) = (3S)-3-hydroxy-L-asparaginyl-[ankyrin-repeat domain protein] (MNXM1090759) + CO2 (MNXM13) + succinate (MNXM25)
Not balanced or not checked.
Compounds:
- L-asparaginyl-[ankyrin-repeat domain protein] (MNXM1090758; rheaG:13838)
- 2-oxoglutarate (MNXM1368744; chebi:16810), C5H4O5, charge -2, SMILES O=C([O-])CCC(=O)C(=O)[O-]
- O2 (MNXM735438; chebi:15379), O2, charge 0, SMILES O=O
- (3S)-3-hydroxy-L-asparaginyl-[ankyrin-repeat domain protein] (MNXM1090759; rheaG:13839)
- CO2 (MNXM13; chebi:16526), CO2, charge 0, SMILES O=C=O
- succinate (MNXM25; chebi:30031), C4H4O4, charge -2, SMILES O=C([O-])CCC(=O)[O-]

The same reaction in each source database:
- Rhea: L-asparaginyl-[ankyrin-repeat domain protein] + 2-oxoglutarate + O2 = (3S)-3-hydroxy-L-asparaginyl-[ankyrin-repeat domain protein] + succinate + CO2

Names: ankyrin-repeat-histidine dioxagenase
EC numbers: 1.14.11.n4 (ankyrin-repeat-histidine dioxagenase)
Source identifiers: Rhea 54272
MetaNetX MNXR170250
